Target: NECAB1
Organism: Homo sapiens
Identifier: Q8N987
Protein name: N-terminal EF-hand calcium-binding protein 1

Regulation collected from pathway and interaction resources:
- Binding partners, no direction known: NECAB1 [HuRI, IntAct; PMID 32296183]; NECAB2 [HINT, HuRI; PMID 33961781]

Intercellular roles and location: intracellular